Transcription factor: ETV6 (ETS variant transcription factor 6)
Species: Homo sapiens
Database: TRRUST v2
Content: regulatory links found by sentence-based text mining and checked by hand

Activated targets (3):
- BBC3 (BCL2 binding component 3): PMID 16828711
- CDKN1A (cyclin dependent kinase inhibitor 1A): PMID 16828711
- IGFBP5 (insulin like growth factor binding protein 5): PMID 17242174

Repressed targets (2):
- GAS2 (growth arrest specific 2): PMID 20679491
- MAD2L1 (mitotic arrest deficient 2 like 1): PMID 20190817
